ROCK2
Bos taurus, iPTMnet

Note: the organism is that of the substrates

Substrates (phosphorylation sites) (1):
- DPYSL2 (dihydropyrimidinase like 2): T555 (UniProt); PMID 10818093
